Candidate Homo sapiens genes, from OCR of the figure and alias matching: CRAT, CEBPB, PIM1, MTOR

Caption: JAK/STAT canonical pathway in human DKD as assessed by Ingenuity Pathway Analysis software. The JAK/STAT family members represented include JAK1, JAK2, and JAK3 and STAT1, STAT2, STAT3, STAT4, STAT5A, STAT5B, and STAT6. The mRNA expression changes for JAK/STAT family members in early (Pima Indians, n = 22–24) (left panel) and progressive (Caucasian, n = 7–11) (right panel) human DKD are indicated in red for increased expression and green for decreased expression, compared with the corresponding control group (living donors (LD) and minimal change disease (MCD), n = 7–12). Adapted with permission from Berthier et al. (). Prog., progressive.
Paper: Pima Indian Contributions to Our Understanding of Diabetic Kidney Disease. Robert G. Nelson, et al. Diabetes. 2021 Aug;70(8):1603-1616. PMC8385607, F5
Pathway figure: Pima Indian Contributions to Our Understanding of Diabetic Kidney Disease
